ModelSEED biochemistry: compounds

Iron-Sulfur-Cluster-Scaffold-Proteins (cpd36846): formula C12H24N4O4R8S4, charge 4; SMILES *[NH2+][C@@H](CS)C(*)=O.*[NH2+][C@@H](CS)C(*)=O.*[NH2+][C@@H](CS)C(*)=O.*[NH2+][C@@H](CS)C(*)=O; synonyms an [Fe-S] cluster scaffold protein; MetaCyc Iron-Sulfur-Cluster-Scaffold-Proteins; reaction: 2 S-Adenosyl-L-methionine + 7 H+ + Octanoylated-domains + 2 Reduced-ferredoxins + Fe4S4-Cluster-Protein <=> 2 L-Methionine + 2 H2S + 2 5'-Deoxyadenosine + 4 Fe+2 + Dihydro-Lipoyl-Proteins + 2 Oxidized-ferredoxins + Iron-Sulfur-Cluster-Scaffold-Proteins (rxn42083)
Phthiodiolenones (cpd36847): formula C26H48O3R2, charge 0; SMILES *CCCCCCCCCCCCCCCC(O)CC(O)CCC/C=C(\C)C(=O)C*; synonyms a phthiodiolenone; MetaCyc Phthiodiolenones; reaction: NADP + Phthiodiolones <=> NADPH + H+ + Phthiodiolenones (rxn45022)
O-galactofuranose-Mannose2-Glycans (cpd36848): formula C21H34NO18R3, charge 0; SMILES *N[C@H](C(=O)O*)C(*)O[C@H]1O[C@H](CO[C@H]2O[C@H](CO[C@@H]3O[C@@H]([C@H](O)CO)[C@H](O)[C@H]3O)[C@@H](O)[C@H](O)[C@@H]2O)[C@@H](O)[C@H](O)[C@@H]1O; synonyms beta-D-Galf-(1->6)-alpha-D-Man-(1->6)-alpha-D-Man-[protein]; beta-D-galactofuranosyl-(1->6)-alpha-D-mannosyl-(1->6)-alpha-D-mannosyl-[protein]; MetaCyc O-galactofuranose-Mannose2-Glycans; reaction: UDP-D-galacto-1,4-furanose + O-galactofuranose-Mannose2-Glycans <=> UDP + H+ + O-galactofuranose2-Mannose2-Glycans (rxn41026)
agmatinylcytidine34-tRNA-Ile2 (cpd36849): formula C14H25N7O10P2R2, charge 0; SMILES *OP(=O)([O-])OC[C@H]1O[C@@H](n2ccc(=N)[nH+]c2NCCCC[NH+]=C(N)N)[C@H](O)[C@@H]1OP(=O)([O-])O*; synonyms an agmatinylcytidine34 in tRNAIle2; MetaCyc agmatinylcytidine34-tRNA-Ile2; reaction: H2O + ATP + Agmatine + 16S-rRNA-cytidine1402 <=> 2 Phosphate + AMP + 2 H+ + agmatinylcytidine34-tRNA-Ile2 (rxn48085)
CPD-21036 (cpd36850): formula C37H62N7O18P3S, charge -4; SMILES CCCCCCCCCCCCCC(O)CC(=O)SCCNC(=O)CCNC(=O)[C@H](O)C(C)(C)COP(=O)([O-])OP(=O)([O-])OC[C@H]1O[C@@H](n2cnc3c(N)ncnc32)[C@H](O)[C@@H]1OP(=O)([O-])[O-]; InChIKey DEHLMTDDPWDRDR-QTFKDKGUSA-J; synonyms 3-hydroxyhexadecanoyl-CoA; 3-hydroxypalmitoyl-CoA; MetaCyc CPD-21036; reaction: Glycine + CPD-21036 <=> CoA + H+ + N-(3-hydroxyhexadecanoyl)glycine (rxn48253)
m7G5-pppRm-Rm-mRNAs (cpd36852): formula C23H33N5O26P5R3, charge -4; SMILES *OP(=O)([O-])O[C@H]1[C@@H](OC)[C@H](*)O[C@@H]1COP(=O)([O-])O[C@H]1[C@@H](OC)[C@H](*)O[C@@H]1COP(=O)([O-])OP(=O)([O-])OP(=O)([O-])OC[C@H]1O[C@@H](n2c[n+](C)c3c(=O)[nH]c(N)nc32)[C@H](O)[C@@H]1O; synonyms a 5'-(N7-methyl 5'-triphosphoguanosine)-(2'-O-methyl-ribonucleotide)-(2'-O-methyl-ribonucleotide)-[mRNA]; capped mRNA with cap2 structure; m7G(5')pppRm-Rm-mRNA; MetaCyc m7G5-pppRm-Rm-mRNAs; reaction: S-Adenosyl-L-methionine + m7G5-pppRm-R-mRNAs <=> S-Adenosyl-homocysteine + H+ + m7G5-pppRm-Rm-mRNAs (rxn41709)
Dipeptides-With-C-Terminal-Arg (cpd36855): formula C8H17N5O3R, charge 1; SMILES *[C@H]([NH3+])C(=O)N[C@@H](CCC[NH+]=C(N)N)C(=O)[O-]; synonyms a dipeptide with a C-terminal L-arginine; MetaCyc Dipeptides-With-C-Terminal-Arg; reaction: H2O + Dipeptides-With-C-Terminal-Arg <=> L-Arginine + Amino-Acids-20 (rxn46042)
Teichoic-Acids (cpd36858): synonyms a teichoic acid; MetaCyc Teichoic-Acids; reaction: Non-D-Ala-Teichoic-Acid + 1-Phosphatidyl-2-O-D-Ala-Glycerol <=> L-1-PHOSPHATIDYL-GLYCEROL + Teichoic-Acids (rxn41291)
L-glutamyl-AmbE (cpd36860): formula C19H33N4O11PR2S, charge 0; SMILES *[NH2+][C@@H](COP(=O)([O-])OCC(C)(C)[C@@H](O)C(=O)NCCC(=O)NCCSC(=O)[C@@H]([NH3+])CCC(=O)[O-])C(*)=O; synonyms L-glutamyl-[ambE non-ribosomal peptide synthase]; O-[S-(L-glutamyl)pantetheine-4'-phosphoryl]serine residue; MetaCyc L-glutamyl-AmbE; ChEBI 144960; reaction: L-Alanyl-AmbB + L-glutamyl-AmbE <=> H+ + ACP (rxn42511)
CPD-19186 (cpd36863): formula C11H14N2O11P2R2, charge -2; SMILES *OP(=O)([O-])OC[C@H]1O[C@@H](n2cc(C)c(OC)nc2=O)C[C@@H]1OP(=O)([O-])O*; synonyms DNA 4-O-methylthymine; a DNA 4-O-methylthymine; a DNA containing 4-O-methylthymine; an O4-methylthymine in DNA; MetaCyc CPD-19186; reaction: PROT-CYS + CPD-19186 <=> Protein-S-methyl-L-cysteine + a-thymine-in-DNA (rxn43520)
Threonyl-DhbF (cpd36868): formula C18H34N4O10PR2S, charge 1; SMILES *[NH2+][C@@H](COP(=O)([O-])OCC(C)(C)[C@@H](O)C(=O)NCCC(=O)NCCSC(=O)[C@@H]([NH3+])[C@@H](C)O)C(*)=O; synonyms an L-threonyl-[DhbF non-ribosomal peptide synthase]; MetaCyc Threonyl-DhbF; reaction: DHB-glycyl-DhbF + Threonyl-DhbF <=> H+ + ACP + DHB-glycyl-arginyl-DhbF (rxn48248)
N-Ac-L-methionyl-L-aspartyl-Protein (cpd36870): formula C11H16N2O5RS, charge -1; SMILES *C(=O)[C@H](CC(=O)[O-])NC(=O)[C@H](CCSC)NC(C)=O; synonyms N-terminal N(alpha)-acetyl-L-methionyl-L-aspartate residue; an N-terminal-Nalpha-acetyl-L-methionyl-L-aspartyl-[protein]; MetaCyc N-Ac-L-methionyl-L-aspartyl-Protein; ChEBI 133063
4-Dehydro-Cellulose (cpd36871): formula C24H39O20R, charge 0; SMILES *C1O[C@H](CO)[C@@H](O[C@@H]2O[C@H](CO)[C@@H](O[C@@H]3O[C@H](CO)[C@@H](O[C@@H]4O[C@H](CO)C(=O)[C@H](O)[C@H]4O)[C@H](O)[C@H]3O)[C@H](O)[C@H]2O)[C@H](O)[C@H]1O; synonyms 4-dehydro-beta-D-glucosyl-[(1->4)-beta-D-glucosyl]n; MetaCyc 4-Dehydro-Cellulose; reaction: O2 + CELLULOSE + Cytochromes-B-Reduced <=> H2O + Cellodextrins + FERRICYTOCHROME-B5 + 4-Dehydro-Cellulose (rxn43461)
R-Secondary-Alkyl-Sulfate-Esters (cpd36875): formula C3H5O4R2S, charge -1; SMILES *CC(C*)OS(=O)(=O)[O-]; synonyms an (R)-secondary-alkyl sulfate ester; MetaCyc R-Secondary-Alkyl-Sulfate-Esters; reaction: H2O + R-Secondary-Alkyl-Sulfate-Esters <=> Sulfate + H+ + Secondary-Alcohols (rxn40529)
tRNA-with-5-taurinomethyl-2-thiouridine (cpd36876): formula C12H16N3O14P2R2S2, charge -3; SMILES *OP(=O)([O-])OC[C@H]1O[C@@H](n2cc(NCCCS(=O)(=O)[O-])c(=O)[nH]c2=S)[C@H](O)[C@@H]1OP(=O)([O-])O*; synonyms a 5-taurinomethyl-2-thiouridine in tRNA; a tRNA containing 5-taurinomethyl-2-thiouridine; MetaCyc tRNA-with-5-taurinomethyl-2-thiouridine; reaction: ATP + C15812 + Donor-H2 + tRNA-containing-5-taurinomethyluridine <=> PPi + AMP + H+ + Acceptor + L-Cysteine-Desulfurases + tRNA-with-5-taurinomethyl-2-thiouridine (rxn41889)
Heparan-Sulfate (cpd36877): formula C24H34N2O27R2S2, charge -4; SMILES *O[C@H]1O[C@H](CO)[C@@H](O[C@@H]2O[C@H](C(=O)[O-])[C@@H](O[C@H]3O[C@H](CO)[C@@H](O[C@@H]4O[C@H](C(=O)[O-])[C@@H](O*)[C@H](O)[C@H]4O)[C@H](O)[C@H]3NS(=O)(=O)[O-])[C@H](O)[C@H]2O)[C@H](O)[C@H]1NS(=O)(=O)[O-]; synonyms heparan sulfate; heparitin sulfate; MetaCyc Heparan-Sulfate; reaction: Heparan-Sulfate <=> 4-deoxy-beta-L-erythro-hex-4-enopyranuronosyl-(1,4)-D-N-sulfoglucosamine (rxn46263)
Wound-RNA (cpd36879): synonyms wound RNA; MetaCyc Wound-RNA; reaction: H2O + ATP + Wound-RNA <=> ADP + Phosphate + H+ + Unwound-RNA (rxn42836)
anthocyanidin-3-coum-rham-gluc-5-gluc (cpd36881): formula C42H44O21R2, charge 0; SMILES *c1cc(-c2[o+]c3cc([O-])cc(O[C@@H]4O[C@H](CO)[C@@H](O)[C@H](O)[C@H]4O)c3cc2O[C@@H]2O[C@H](CO[C@@H]3O[C@@H](C)[C@H](OC(=O)/C=C/c4ccc(O)cc4)[C@@H](O)[C@H]3O)[C@@H](O)[C@H](O)[C@H]2O)cc(*)c1O; synonyms an anthocyanidin 3-O-(4-coumaroyl)-rutinoside 5-O-glucoside; an anthocyanidin 3-O-(4-coumaroyl-alpha-L-rhamnosyl-(1->6)-beta-D-glucoside) 5-O-glucoside; MetaCyc anthocyanidin-3-coum-rham-gluc-5-gluc; reaction: UDP-glucose + Anthocyanidin-coum-rham-D-glucosides <=> UDP + H+ + anthocyanidin-3-coum-rham-gluc-5-gluc (rxn43202)
Tri-methylated-mycocerosyl-MAS (cpd36882): formula C36H67N3O9PR3S, charge 0; SMILES *CCCCCCCCCCCCC[C@@H](C)C[C@@H](C)C[C@@H](C)C(=O)SCCNC(=O)CCNC(=O)[C@H](O)C(C)(C)COP(=O)([O-])OC[C@H]([NH2+]*)C(*)=O; synonyms a trimethylated mycocerosyl-[mycocerosic acid synthase]; MetaCyc Tri-methylated-mycocerosyl-MAS; reaction: 6 NADPH + 9 H+ + 3 D-methylmalonyl-CoA + Long-Chain-Acyl-ACPs <=> 3 H2O + 6 NADP + 3 CoA + 3 CO2 + Tri-methylated-mycocerosyl-MAS (rxn44348)
CPD-11933 (cpd36883): formula C6H7O27P7, charge -12; SMILES O=P([O-])([O-])OC1C(OP(=O)([O-])[O-])C(OP(=O)([O-])[O-])C(OP(=O)([O-])OP(=O)([O-])O)C(OP(=O)([O-])[O-])C1OP(=O)([O-])[O-]; InChIKey UPHPWXPNZIOZJL-UHFFFAOYSA-B; synonyms PP-InsP5; a diphospho-1D-myo-inositol pentakisphosphate; a diphosphoinositol pentakisphosphate; MetaCyc CPD-11933; reaction: ATP + 2 H+ + CPD-11933 <=> ADP + Bisdiphospho-myo-inositol-polyphosphates (rxn44813)
Trans-Delta2-meromycolyl-ACP-24-to-45 (cpd36884): formula C38H69N3O9PR3S, charge 0; SMILES *CCCCCCCCCCCCCCCCCCCCC/C=C/C(=O)SCCNC(=O)CCNC(=O)[C@H](O)C(C)(C)COP(=O)([O-])OC[C@H]([NH2+]*)C(*)=O; synonyms a trans-delta2-meromycolyl-[acp] with a chain length between 24 and 45; MetaCyc Trans-Delta2-meromycolyl-ACP-24-to-45; reaction: 3-OH-Meromycolyl-ACP-24-to-45 <=> H2O + Trans-Delta2-meromycolyl-ACP-24-to-45 (rxn47188)
2-Prime-Phosphate-Terminated-RNAs (cpd36888): formula C5H7O10P2R2, charge -3; SMILES *OP(=O)([O-])OC[C@H]1O[C@@H](*)[C@H](OP(=O)([O-])[O-])[C@@H]1O; synonyms a 3'-phosphate-terminated RNA; an RNA 2'-terminal-phosphate; an [RNA]-3'-ribunucleoside-2'-phosphate; MetaCyc 2-Prime-Phosphate-Terminated-RNAs; reaction: H2O + Cyclic-Phosphate-Terminated-RNAs <=> H+ + 2-Prime-Phosphate-Terminated-RNAs (rxn43417)
Protein-With-N-Terminal-X-Pro (cpd36889): formula C9H13N3O3R3, charge 1; SMILES *C(=O)[C@@H](*)NC(=O)[C@@H]1CCCN1C(=O)[C@H](*)[NH3+]; synonyms a peptide with an N-terminal Xaa-L-proline; MetaCyc Protein-With-N-Terminal-X-Pro; reaction: H2O + Protein-With-N-Terminal-X-Pro <=> Amino-Acids-20 + Protein-With-N-Terminal-Pro (rxn44887)
L-leucyl-L-lysyl-Protein (cpd36892): formula C12H26N3O2R, charge 2; SMILES *C(=O)[C@H](CCCC[NH3+])NC(=O)[C@@H]([NH3+])CC(C)C; synonyms L-leucyl-L-lysyl-[protein]; Leu-Lys(2+) group; N-terminal L-leucyl-L-lysine residue; a [protein] N-terminal L-leucyl-L-lysine; leucyllysyl(2+) group; MetaCyc L-leucyl-L-lysyl-Protein; ChEBI 133043; reaction: Charged-LEU-tRNAs + Protein-N-terminal-L-Lysine <=> LEU-tRNAs + L-leucyl-L-lysyl-Protein (rxn46385)
Hydroperoxy-Fatty-Acids (cpd36893): synonyms a hydroperoxy fatty acid; MetaCyc Hydroperoxy-Fatty-Acids; reaction: NADPH + H+ + Hydroperoxy-Fatty-Acids <=> H2O + NADP + Hydroxy-fatty-acids (rxn43238)
FeS-Cluster-Chaperones-ATP (cpd36895): synonyms an [Fe-S cluster biosynthesis chaperone]-ATP; MetaCyc FeS-Cluster-Chaperones-ATP; reaction: Co-chaperone-SP-2Fe2S-Complex + FeS-Cluster-Chaperones-ATP <=> (nothing) (rxn41530)
AcDMPT-L-Alanyl-L-Alanyl-PhsC (cpd36899): formula C26H45N6O14P2R2S, charge -1; SMILES *[NH2+][C@@H](COP(=O)([O-])OCC(C)(C)[C@@H](O)C(=O)NCCC(=O)NCCSC(=O)[C@H](C)NC(=O)[C@H](C)NC(=O)[C@H](CC[PH](=O)[O-])NC(C)=O)C(*)=O; synonyms N-acetyldemethylphosphinothricinyl-L-alanyl-L-alanyl-[PhsC non-ribosomal peptide synthase]; MetaCyc AcDMPT-L-Alanyl-L-Alanyl-PhsC; reaction: H2O + AcDMPT-L-Alanyl-L-Alanyl-PhsC <=> H+ + ACP + N-acetyl-demethyl-PTT (rxn44608)
CPD-16009 (cpd36900): synonyms Te0; elemental tellurium; MetaCyc CPD-16009; reaction: TeO2 + Donor-H2 <=> Acceptor + CPD-16009 (rxn42566)
CPD-18252 (cpd36902): formula C6H8N2O4R, charge -1; SMILES *CC(=O)N[C@@H](CC(N)=O)C(=O)[O-]; synonyms an acyl-D-asparagine; MetaCyc CPD-18252; reaction: H2O + proto-zwittermicin A <=> Zwittermicin A + CPD-18252 (rxn40739)
NifDK (cpd36906): formula C9H14N4O2R4S, charge 2; SMILES *[NH2+][C@@H](CS)C(=O)**[NH2+][C@@H](Cc1c[nH]cn1)C(*)=O; synonyms a NifDK protein complex; nitrogenase dinitrogenase component; MetaCyc NifDK; reaction: NifEN-M-cluster + NifDK <=> NifEN + NifDK-M-cluster (rxn41490)
hydroxy-phthioceranyl-PKS2 (cpd36908): formula C40H72N3O9PR6S, charge 0; SMILES *CC[C@@H](*)[C@H](*)[C@@H](*)[C@H](C)C[C@H](C)C[C@H](C)C[C@H](C)C[C@H](C)C[C@H](C)C[C@H](C)C(=O)SCCNC(=O)CCNC(=O)[C@H](O)C(C)(C)COP(=O)([O-])OC[C@H]([NH2+]*)C(*)=O; synonyms a (hydroxy)phthioceranyl-[(hydroxy)phthioceranic acid synthase]; MetaCyc hydroxy-phthioceranyl-PKS2; reaction: hydroxy-phthioceranyl-PKS2 + CPD-18715 <=> ACP + CPD-18714 (rxn46605)